MNXR144655: acyldihydroxyacetonephosphate reductase, yeast-specific

Reaction: 100 NADP(+) (MNXM5) + 1-Acyl-sn-glycerol 3-phosphate (MNXM728511) = 100 NADPH (MNXM738702) + 1-Acyl-glycerone 3-phosphate, yeast-specific (MNXM91820)
Not balanced or not checked.

The same reaction in each source database:
- ModelSEED rxn09556 (acyldihydroxyacetonephosphate reductase, yeast-specific; ADHAPR_SC): NADPH + 0.01 1-Acyl-glycerone 3-phosphate, yeast-specific = NADP + 0.97 H+ + 0.01 1-Acyl-sn-glycerol 3-phosphate
